NAD+ metabolism
Homo sapiens pathway, WikiPathways WP3644
Classified as: nicotinamide adenine dinucleotide metabolic pathway; classic metabolic pathway

NAD+ metabolism in different cellular compartments. The different precursors to intracellular NAD metabolism - tryptophan, nicotinic acid (NA), nicotinamide, NR, and NMN - are shown, along with their extra-cellular metabolism by CD38 and CD73. The cytoplasmic and nuclear NAD+ pools probably equilibrate by diffusion through the nuclear pore. However, the mitochondrial membrane is impermeable to both NAD+ and NADH. Reducing equivalents generated by glycolysis are transferred to the mitochondrial matrix via the malate/aspartate shuttle and the glyceraldehyde-3-phosphate shuttle. The resulting mitochondrial NADH (malate/aspartate shuttle) is oxidized by complex I in the electron transport chain, whereas the resulting FADH2 (glyceraldehyde-3-phosphate shuttle) is oxidized by complex II. In each of the three compartments, different NAD+-consuming enzymes lead to the generation of nicotinamide, which is recycled via the NAD+ salvage pathway. Different forms of the NMNAT enzyme and sirtuins are localized in different compartments. The nature of the salvage pathway for NAD+ in mitochondria has not been fully resolved, although NMNAT3 has been found in mitochondria.

Proteins on this pathway have targeted assays available via the CPTAC Assay Portal.

Steps of the pathway:
- NAD -> Nicotinamide (catalysed by CD38)
- Nicotinamide -> Nicotinamide
- Nicotinamide -> Nicotinamide ribotide (also taking part, side not shown in the drawing: PRPP)
- Nicotinamide ribotide -> NAD (catalysed by NMNAT2)
- NAD + Pyruvate -> NADH + Lactate + [Glycolysis] (with [Glycolysis])
- NAD -> Nicotinamide (catalysed by (ART, PARP1), (SIRT1, SIRT2))
- NAD -> NADP (catalysed by NADK)
- NADH -> [Malate/aspartate shuttle] [mitochondria]
- NADH -> [Glyceraldehyde 3-phosphate shuttle] [mitochondria]
- [Malate/aspartate shuttle] [mitochondria] -> NADH [mitochondria]
- NADH [mitochondria] <-> NAD [mitochondria] (also taking part, side not shown in the drawing: [TCA Cycle] [mitochondria])
- NAD [mitochondria] -> Nicotinamide [mitochondria] (catalysed by (SIRT3, SIRT4, SIRT5))
- Nicotinamide [mitochondria] -> Nicotinamide mononucleotide [mitochondria] (catalysed by NAMPT [mitochondria]; dashed line)
- Nicotinamide mononucleotide [mitochondria] -> NAD [mitochondria] (catalysed by NMNAT3 [mitochondria]; dashed line)
- [Glyceraldehyde 3-phosphate shuttle] [mitochondria] -> FADH2 [mitochondria]
- FADH2 [mitochondria] -> FADH [mitochondria]
- Nicotinamide -> Nicotinamide ribotide (catalysed by NAMPT)
- NADP <-> NADPH
- NAD -> Nicotinamide ribotide (catalysed by CD73 (NT5E))
- Nicotinamide ribotide -> Nicotinamide riboside (catalysed by CD73 (NT5E))
- Nicotinamide riboside -> Nicotinamide riboside
- Nicotinamide riboside -> Nicotinamide ribotide (also taking part, side not shown in the drawing: dATP; catalysed by NRK)
- L-Tryptophan -> L-Tryptophan [mitochondria]
- L-Tryptophan [mitochondria] -> Nicotinic acid mononucleotide
- Nicotinic acid mononucleotide -> NAD
- Nicotinic acid -> Nicotinamide
- Nicotinamide -> Nicotinic acid mononucleotide
- NADH [nucleus] -> NADH (dashed line)
- NADH [nucleus] <-> NAD [nucleus]
- NAD [nucleus] -> NAD (dashed line)
- NAD [nucleus] -> Nicotinamide [nucleus] (catalysed by PARP1 [nucleus], (SIRT1, SIRT2, SIRT5, SIRT6, SIRT7))
- Nicotinamide [nucleus] -> Nicotinamide (dashed line)
- Nicotinamide [nucleus] -> Nicotinamide ribotide [nucleus] (catalysed by NAMPT [nucleus])
- Nicotinamide ribotide [nucleus] -> NAD [nucleus] (catalysed by NMNAT1 [nucleus])

Gene products (16): NT5E, NADK, NMNAT1, NAMPT, NMNAT2, PARP1, NMNAT3, NRK, CD38, SIRT1, SIRT2, SIRT5, SIRT6, SIRT7, SIRT3, SIRT4

Small molecules: PRPP, dATP, L-Tryptophan, NADP, Nicotinamide ribotide, NAD, FADH2, NADH, Nicotinic acid mononucleotide, FADH, Nicotinamide riboside, Pyruvate, Nicotinic acid, Nicotinamide, NADPH, Nicotinamide mononucleotide, Lactate

Linked pathways: Glycolysis; TCA Cycle; Glyceraldehyde 3-phosphate shuttle; Malate/aspartate shuttle
Diagram labels: Cytoplasm; Mitochondria; Electron transport chain; Nucleus
References:
- Verdin E (2015) NAD⁺ in aging, metabolism, and neurodegeneration. Science. PMID 26785480